N-Amidino-L-glutamate
KEGG compound C03140

## Properties
* Formula: C6H11N3O4
* Exact mass: 189.075
* Mol weight: 189.1692

## Cross-references
* PubChem: 6029
* ChEBI: 7246
* PDB-CCD: NGQ[PDBj]
* NIKKAJI: J2.740.844C
